Transcription factor: DMTF1 (cyclin D binding myb like transcription factor 1)
Species: Homo sapiens
Database: CollecTRI
Content: signed transcription factor to target gene interactions collected from curated and text-mined resources

Activated targets (9):
- BCL3 (BCL3 transcription coactivator): GOA, SIGNOR; PMID 19816943
- CDKN1A (cyclin dependent kinase inhibitor 1A): ExTRI, NTNU curated; PMID 22039255
- EGR1 (early growth response 1): GOA, Pavlidis2021, SIGNOR; PMID 19816943
- ADM (adrenomedullin): GOA, SIGNOR; PMID 19816943
- DSPP (dentin sialophosphoprotein): ExTRI, SIGNOR; PMID 16679514, 17196192, 23349460
- AREG (amphiregulin): GOA, Pavlidis2021, SIGNOR; PMID 19816943
- MBD1 (methyl-CpG binding domain protein 1): SIGNOR; PMID 19816943
- JUNB (JunB proto-oncogene, AP-1 transcription factor subunit): GOA, Pavlidis2021, SIGNOR; PMID 19816943
- THBS1 (thrombospondin 1): Pavlidis2021, SIGNOR; PMID 19816943

Repressed targets (2):
- GAS1 (growth arrest specific 1): SIGNOR; PMID 19816943
- ECT2 (epithelial cell transforming 2): SIGNOR; PMID 19816943

Targets with no sign in the literature, counted as activated by default (8):
- ANPEP (alanyl aminopeptidase, membrane): ExTRI; PMID 9786929
- BGLAP (bone gamma-carboxyglutamate protein): ExTRI; PMID 18974605
- CDKN2A (cyclin dependent kinase inhibitor 2A): ExTRI, NTNU curated; PMID 10097151, 15601844, 17546045, 21062982, 21892281, 22039255
- DMP1 (dentin matrix acidic phosphoprotein 1): ExTRI; PMID 15108359, 15601844, 16679514, 16878159, 17196192, 21062982, 22549196
- DUSP1 (dual specificity phosphatase 1): ExTRI; PMID 17950631
- ERVK-6 (endogenous retrovirus group K member 6, envelope): ExTRI; PMID 18974605
- KRAS (KRas proto-oncogene, GTPase): ExTRI; PMID 15601844
- NES (nestin): ExTRI; PMID 18974605
